HADHA: innate immunity interactions
Curated in InnateDB. Organism: Homo sapiens.

HADHA interacts with CDK2 (physical association). coimmunoprecipitation, embryonic stem cell line, PMID 21319273; affinity chromatography technology, PMID 21319273
HADHA interacts with CXCR4 (physical association). anti tag coimmunoprecipitation, epithelial cell, embryonic kidney cell line, PMID 17715399
HADHA interacts with EGR1 (physical association; HADHA dna). chromatin immunoprecipitation assay, prostate cancer cell line, PMID 19032775